USP32 (Homo sapiens): relations recorded in Comparative Toxicogenomics Database
Pathway Commons computed the links between genes from records about chemicals. Many just mean that two genes share a chemical or a treatment in the cited papers.

USP32 has its state changed by ABCB1 [PMID 25728017, 28903495]; ALAD [PMID 16341691, 19515364, 20510440, 28903495, 30025905, 30081045]; ALDH2 [PMID 28212632, 28903495]; BACH1 [PMID 28903495, 36096218]; GCLM [PMID 25728017, 28903495]; GSTT1 [PMID 25728017, 28903495]; HECTD4 [PMID 28212632, 28903495]; MT2A [PMID 22005883, 28903495]; MYL2 [PMID 28212632, 28903495]; SLC11A2 [PMID 25483413, 28903495]; SLC4A7 [PMID 17687451, 28903495]; STIM1 [PMID 24953315, 28903495]; TRPC1 [PMID 24953315, 28903495]; VDR [PMID 19515364, 20692022, 23433214, 28903495].
USP32 is affected by (-)-epigallocatechin 3-gallate [PMID 22079256]; 17beta-estradiol [PMID 16514628]; Arsenic [PMID 25304211]; CGP 52608 [PMID 28238834]; Lactic Acid [PMID 30851411]; Resveratrol [PMID 23557933]; afimoxifene [PMID 16514628]; aflatoxin B1 [PMID 27153756, 30157460]; aristolochic acid A [PMID 33212167]; benzo[a]pyrene diol epoxide I [PMID 19150397]; caffeine [PMID 35688186]; cisplatin [PMID 19561079]; copper(II) oxide [PMID 22077320]; copper(II) sulfate [PMID 19549813]; coumarin [PMID 35688186]; cyclosporin A [PMID 25562108]; fulvestrant [PMID 16514628]; gallic acid [PMID 34408198]; lead(0) [PMID 19921347, 28903495]; paracetamol [PMID 21420995]; phenobarbital [PMID 19159669]; potassium chromate [PMID 22079256]; raloxifene hydrochloride [PMID 16514628]; valproic acid [PMID 29154799].
USP32 is in a complex with RORA.